CD38: pathway-derived functional interactions
Reactome functional interaction network. Organism: Homo sapiens.

- CD38 is acted on by [expression control] SPI1.